MRX3 (SGD:S000000191)
Organism: Saccharomyces cerevisiae S288C
Type: Gene Ontology causal activity model

Annotated activities:
- MRX3 has no recorded molecular function [no data found: GO_REF:0000015]
- MRX3 has no recorded biological process [no data found: GO_REF:0000015]
Other statements:
- MRX3 (located in mitochondrial inner membrane) [direct assay: PMID 25546499]
- MRX3 (located in mitochondrion) [high throughput direct assay: PMID 16823961]